# bacteriochlorophyllide-c:S-adenosyl-L-methionine oxidoreductase (C-7(1)-hydroxylating)
KEGG reaction R11484

## Equation
S-Adenosyl-L-methionine + Bacteriochlorophyllide c + H2O <=> 7-(Hydroxymethyl)bacteriochlorophyllide c + 5'-Deoxyadenosine + L-Methionine

## Compounds
- H2O (C00001, H2O)
- S-Adenosyl-L-methionine (C00019, C15H22N6O5S)
- L-Methionine (C00073, C5H11NO2S)
- 5'-Deoxyadenosine (C05198, C10H13N5O3)
- Bacteriochlorophyllide c (C18161, C31H28MgN4O4(R1)(R2))
- 7-(Hydroxymethyl)bacteriochlorophyllide c (C21407, C31H28MgN4O5(R1)(R2))

## Substrate-product pairs
- Bacteriochlorophyllide c / 7-(Hydroxymethyl)bacteriochlorophyllide c (RC00269)

## Enzymes
- bacteriochlorophyllide c C-71-hydroxylase (EC 1.17.98.2)

## Comment
- the first step of three-step reaction (see R11710, R11484+R10437+R11709)

## Cross-references
- RHEA: 49167
